Pathway figure: Serine Protease MP2 Activates Prophenoloxidase in the Melanization Immune Response of Drosophila melanogaster
Paper: Serine Protease MP2 Activates Prophenoloxidase in the Melanization Immune Response of Drosophila melanogaster . Chunju An, et al. PLoS One. 2013;8(11):e79533. PMC3829845, Figure 5
Text mining of the figure suggests these Drosophila melanogaster genes: PGRP-LE, Msp, modSP, HP6, Spn27A, Hayan, MP1, CG9737, papi

Caption: Arrows indicate activation of downstream components or steps. Dashed arrows indicate steps that have not been experimentally verified. Regulation of proteases by serpins is indicted.
